Estradiol (part 20 of 36)
Homo sapiens, Comparative Toxicogenomics Database, MeSH D004958

- Genistein inhibits the reaction [Estradiol results in increased phosphorylation of IRS1 protein] (PMID 23933164)
- [Hexachlorobenzene co-treated with Estradiol] results in increased phosphorylation of IRS1 protein (PMID 19879930)
- Resveratrol inhibits the reaction [Estradiol results in increased expression of IRS1 protein modified form] (PMID 23810794)
- Tetrachlorodibenzodioxin inhibits the reaction [Estradiol results in increased expression of IRS1 mRNA] (PMID 15688983)
- [Estradiol co-treated with Norethindrone Acetate] results in increased expression of IRS2 mRNA (PMID 22217510)
- Estradiol promotes the reaction [Progesterone results in increased expression of IRS2 mRNA] (PMID 15949379)
- Estradiol promotes the reaction [Progesterone results in increased expression of IRS2 protein] (PMID 15949379)
- Estradiol promotes the reaction [Progesterone results in increased phosphorylation of IRS2 protein] (PMID 15949379)
- [Progesterone co-treated with Estradiol] results in increased expression of IRS2 mRNA (PMID 17404688)
- [Estradiol co-treated with TGFB1 protein] results in decreased expression of IRX2 mRNA (PMID 30165855)
- [Estradiol co-treated with TGFB1 protein] results in decreased expression of IRX2-DT mRNA (PMID 30165855)
- [Progesterone co-treated with Estradiol] results in increased expression of IRX4 mRNA (PMID 17404688)
- [Estradiol co-treated with Tetrachlorodibenzodioxin] results in increased expression of ISG15 mRNA (PMID 19619570)
- [Estradiol co-treated with Tetrachlorodibenzodioxin] results in decreased expression of ISG20 mRNA (PMID 19619570)
- [Estradiol co-treated with Bucladesine co-treated with Medroxyprogesterone Acetate] results in decreased expression of ISG20L2 mRNA (PMID 20823114)
- [Estradiol co-treated with Progesterone] results in decreased expression of ISM1 mRNA (PMID 20660070)
- [Estradiol co-treated with TGFB1 protein] results in decreased expression of ISYNA1 mRNA (PMID 30165855)
- [Estradiol co-treated with Progesterone] results in increased expression of ITGA1 protein (PMID 11507064)
- PGR protein affects the reaction [[Estradiol co-treated with Progesterone] results in increased expression of ITGA1] (PMID 11507064)
- Resveratrol inhibits the reaction [[Estradiol co-treated with Progesterone] results in increased expression of ITGA1 protein] (PMID 11507064)
- Resveratrol inhibits the reaction [PGR protein affects the reaction [[Estradiol co-treated with Progesterone] results in increased expression of ITGA1]] (PMID 11507064)
- [Estradiol co-treated with TGFB1 protein] results in increased expression of ITGA11 mRNA (PMID 30165855)
- [Estradiol co-treated with Progesterone] results in decreased expression of ITGA2 mRNA (PMID 20660070)
- [Estradiol co-treated with Tetrachlorodibenzodioxin] results in decreased expression of ITGA2 mRNA (PMID 19619570)
- [Estradiol co-treated with TGFB1 protein] results in increased expression of ITGA2 mRNA (PMID 30165855)
- [Progesterone co-treated with Estradiol] results in increased expression of ITGA3 mRNA (PMID 20226447)
- [Estradiol co-treated with TGFB1 protein] results in increased expression of ITGA4 mRNA (PMID 30165855)
- [Estradiol co-treated with TGFB1 protein] results in increased expression of ITGA5 mRNA (PMID 30165855)
- [Progesterone co-treated with Estradiol] results in increased expression of ITGA5 mRNA (PMID 20226447)
- [Estradiol co-treated with TGFB1 protein] results in increased expression of ITGA6 mRNA (PMID 30165855)
- [Progesterone co-treated with Estradiol] results in decreased expression of ITGA6 mRNA (PMID 20226447)
- [Progesterone co-treated with Estradiol] results in decreased expression of ITGA8 mRNA (PMID 20226447)
- [Estradiol co-treated with TGFB1 protein] results in increased expression of ITGA9 mRNA (PMID 30165855)
- [Estradiol co-treated with Norethindrone Acetate] results in increased expression of ITGAM mRNA (PMID 22217510)
- [Estradiol co-treated with TGFB1 protein] results in increased expression of ITGAV mRNA (PMID 30165855)
- [Estradiol co-treated with Bucladesine co-treated with Medroxyprogesterone Acetate] results in decreased expression of ITGB1 mRNA (PMID 20823114)
- [Estradiol co-treated with TGFB1 protein] results in increased expression of ITGB1 mRNA (PMID 30165855)
- [Estradiol co-treated with TGFB1 protein] results in decreased expression of ITGB2 mRNA (PMID 30165855)
- [Progesterone co-treated with Estradiol] results in increased expression of ITGB2 mRNA (PMID 20226447)
- [Estradiol co-treated with Progesterone] results in decreased expression of ITGB3 mRNA (PMID 20660070)
- [Estradiol co-treated with TGFB1 protein] results in increased expression of ITGB3 mRNA (PMID 30165855)
- [Progesterone co-treated with Estradiol] results in decreased expression of ITGB3 mRNA (PMID 17404688)
- [Progesterone co-treated with Estradiol] results in increased expression of ITGB3 mRNA (PMID 20226447)
- [Estradiol co-treated with TGFB1 protein] results in increased expression of ITGB4 mRNA (PMID 30165855)
- [Progesterone co-treated with Estradiol] results in decreased expression of ITGB4 mRNA (PMID 20226447)
- [Progesterone co-treated with Estradiol] results in increased expression of ITGB4 mRNA (PMID 20226447)
- [Estradiol co-treated with TGFB1 protein] results in increased expression of ITGB5 mRNA (PMID 30165855)
- [Estradiol co-treated with Progesterone] results in decreased expression of ITGB6 mRNA (PMID 20660070)
- [Estradiol co-treated with TGFB1 protein] results in increased expression of ITGB6 mRNA (PMID 30165855)
- [Progesterone co-treated with Estradiol] results in decreased expression of ITGB6 mRNA (PMID 17404688)
- [Estradiol co-treated with TGFB1 protein] results in decreased expression of ITGB8 mRNA (PMID 30165855)
- [Estradiol co-treated with Progesterone] results in increased expression of ITGBL1 mRNA (PMID 20660070)
- [Estradiol co-treated with TGFB1 protein] results in decreased expression of ITGBL1 mRNA (PMID 30165855)
- [Progesterone co-treated with Estradiol] results in increased expression of ITGBL1 mRNA (PMID 17404688)
- Progesterone inhibits the reaction [Estradiol results in decreased expression of ITGBL1 mRNA] (PMID 21795739)
- [Estradiol co-treated with Bucladesine co-treated with Medroxyprogesterone Acetate] results in decreased expression of ITIH5 mRNA (PMID 20823114)
- [Progesterone co-treated with Estradiol] results in decreased expression of ITM2A mRNA (PMID 17404688)
- [Progesterone co-treated with Estradiol] results in decreased expression of ITM2C mRNA (PMID 17404688)
- [Estradiol co-treated with Progesterone] results in decreased expression of ITPR1 mRNA (PMID 20660070)
- Tamoxifen inhibits the reaction [Estradiol results in decreased expression of ITPR1 mRNA] (PMID 19426747)
- [Estradiol co-treated with Norethindrone Acetate] results in increased expression of ITPRIP mRNA (PMID 22217510)
- [Estradiol co-treated with TGFB1 protein] results in increased expression of ITPRIP mRNA (PMID 30165855)
- [Estradiol co-treated with TGFB1 protein] results in increased expression of IVL mRNA (PMID 30165855)
- Fulvestrant inhibits the reaction [Estradiol results in decreased expression of IVL mRNA] (PMID 28701262)
- [Estradiol co-treated with TGFB1 protein] results in increased expression of IVNS1ABP mRNA (PMID 30165855)
- [Estradiol co-treated with TGFB1 protein] results in decreased expression of IZUMO4 mRNA (PMID 30165855)
- [Estradiol co-treated with Tetrachlorodibenzodioxin] results in decreased expression of JAG1 mRNA (PMID 19619570)
- [Estradiol co-treated with TGFB1 protein] results in increased expression of JAG1 mRNA (PMID 30165855)
- [Estradiol co-treated with TGFB1 protein] results in decreased expression of JAG2 mRNA (PMID 30165855)
- [Estradiol co-treated with Tetrachlorodibenzodioxin] results in decreased expression of JAK2 mRNA (PMID 19619570)
- [Estradiol co-treated with TGFB1 protein] results in increased expression of JAM2 mRNA (PMID 30165855)
- [Estradiol co-treated with TGFB1 protein] results in increased expression of JARID2 mRNA (PMID 30165855)
- [Estradiol co-treated with TGFB1 protein] results in increased expression of JCAD mRNA (PMID 30165855)
- [Estradiol co-treated with TGFB1 protein] results in decreased expression of JMJD7 mRNA (PMID 30165855)
- 2-(2-amino-3-methoxyphenyl)-4H-1-benzopyran-4-one inhibits the reaction [Estradiol results in increased phosphorylation of JUN protein] (PMID 15930183)
- [Estradiol co-treated with TGFB1 protein] results in increased expression of JUN mRNA (PMID 30165855)
- Estradiol promotes the reaction [JUN protein binds to VDR promoter] (PMID 17088408)
- Fulvestrant inhibits the reaction [Estradiol results in increased expression of JUN mRNA] (PMID 30682495)
- JUN mutant form inhibits the reaction [Estradiol results in increased expression of MYC mRNA] (PMID 20219890)
- JUN mutant form inhibits the reaction [Estradiol results in increased expression of MYC protein] (PMID 20219890)
- JUN protein affects the reaction [Estradiol results in increased expression of KLRC3 mRNA] (PMID 17395694)
- pyrazolanthrone inhibits the reaction [Estradiol results in increased phosphorylation of JUN protein] (PMID 15930183)
- [Estradiol co-treated with TGFB1 protein] results in increased expression of JUNB mRNA (PMID 30165855)
- [Estradiol co-treated with Progesterone] results in decreased expression of JUP mRNA (PMID 20660070)
- [Estradiol co-treated with TGFB1 protein] results in increased expression of KANK3 mRNA (PMID 30165855)
- [Estradiol co-treated with TGFB1 protein] results in increased expression of KANK4 mRNA (PMID 30165855)
- [Estradiol co-treated with Tetrachlorodibenzodioxin] results in increased expression of KAT2B mRNA (PMID 19619570)
- [Estradiol co-treated with TGFB1 protein] results in decreased expression of KAT2B mRNA (PMID 30165855)
- [Estradiol co-treated with TGFB1 protein] results in increased expression of KATNAL1 mRNA (PMID 30165855)
- [Estradiol co-treated with Progesterone] results in decreased expression of KAZN mRNA (PMID 20660070)
- [Progesterone co-treated with Estradiol] results in increased expression of KBTBD11 mRNA (PMID 17404688)
- [Estradiol co-treated with Norethindrone Acetate] results in decreased expression of KCNA3 mRNA (PMID 22217510)
- [Estradiol co-treated with TGFB1 protein] results in increased expression of KCNA7 mRNA (PMID 30165855)
- [Estradiol co-treated with TGFB1 protein] results in decreased expression of KCNAB2 mRNA (PMID 30165855)
- [Estradiol co-treated with TGFB1 protein] results in decreased expression of KCNB2 mRNA (PMID 30165855)
- [Estradiol co-treated with Bucladesine co-treated with Medroxyprogesterone Acetate] results in decreased expression of KCNC4 mRNA (PMID 20823114)
- [Estradiol co-treated with TGFB1 protein] results in increased expression of KCND1 mRNA (PMID 30165855)
- [Estradiol co-treated with Progesterone] results in decreased expression of KCND2 mRNA (PMID 20660070)
- [Estradiol co-treated with Progesterone] results in decreased expression of KCNE3 mRNA (PMID 20660070)
- [Estradiol co-treated with Progesterone] results in increased expression of KCNE4 mRNA (PMID 20660070)
- [Estradiol co-treated with Tetrachlorodibenzodioxin] results in increased expression of KCNE4 mRNA (PMID 19619570)
- [Estradiol co-treated with TGFB1 protein] results in increased expression of KCNE5 mRNA (PMID 30165855)
- [Estradiol co-treated with Progesterone] results in increased expression of KCNG1 mRNA (PMID 20660070)
- [Progesterone co-treated with Estradiol] results in increased expression of KCNG1 mRNA (PMID 17404688)
- Fulvestrant inhibits the reaction [Estradiol results in increased expression of KCNH1 mRNA] (PMID 19351862)
- [Estradiol co-treated with TGFB1 protein] results in decreased expression of KCNH3 mRNA (PMID 30165855)
- [Estradiol co-treated with TGFB1 protein] results in increased expression of KCNJ12 mRNA (PMID 30165855)
- [Estradiol co-treated with TGFB1 protein] results in increased expression of KCNJ15 mRNA (PMID 30165855)
- [Estradiol co-treated with TGFB1 protein] results in decreased expression of KCNJ16 mRNA (PMID 30165855)
- [Estradiol co-treated with TGFB1 protein] results in decreased expression of KCNJ2 mRNA (PMID 30165855)
- [Estradiol co-treated with TGFB1 protein] results in decreased expression of KCNJ5 mRNA (PMID 30165855)
- [Estradiol co-treated with Tetrachlorodibenzodioxin] results in decreased expression of KCNJ8 mRNA (PMID 19619570)
- [Progesterone co-treated with Estradiol] results in increased expression of KCNJ8 mRNA (PMID 17404688)
- [Estradiol co-treated with TGFB1 protein] results in decreased expression of KCNK15 mRNA (PMID 30165855)
- [Estradiol co-treated with TGFB1 protein] results in increased expression of KCNK6 mRNA (PMID 30165855)
- [Estradiol co-treated with Progesterone] results in increased expression of KCNMA1 mRNA (PMID 20660070)
- [Estradiol co-treated with TGFB1 protein] results in increased expression of KCNMA1 mRNA (PMID 30165855)
- iberiotoxin inhibits the reaction [Estradiol results in increased activity of KCNMA1 protein] (PMID 18068743)
- Progesterone inhibits the reaction [Estradiol results in increased activity of KCNMA1 protein] (PMID 18068743)
- Tetraethylammonium inhibits the reaction [Estradiol results in increased activity of KCNMA1 protein] (PMID 18068743)
- [Estradiol co-treated with Progesterone] results in decreased expression of KCNN4 mRNA (PMID 20660070)
- [Estradiol co-treated with TGFB1 protein] results in decreased expression of KCNN4 mRNA (PMID 30165855)
- [Estradiol co-treated with TGFB1 protein] results in decreased expression of KCNQ1 mRNA (PMID 30165855)
- [Estradiol co-treated with TGFB1 protein] results in increased expression of KCNS1 mRNA (PMID 30165855)
- [Estradiol co-treated with TGFB1 protein] results in increased expression of KCTD11 mRNA (PMID 30165855)
- [Estradiol co-treated with TGFB1 protein] results in increased expression of KDELR3 mRNA (PMID 30165855)
- afimoxifene inhibits the reaction [Estradiol results in increased expression of KDR protein] (PMID 29890199)
- [Estradiol results in increased secretion of VEGFA protein] which results in increased expression of KDR protein (PMID 17289903)
- KHDC1L gene SNP affects the susceptibility to Estradiol (PMID 25622337)
- [Estradiol co-treated with TGFB1 protein] results in decreased expression of KHK mRNA (PMID 30165855)
- [Estradiol co-treated with TGFB1 protein] results in decreased expression of KIAA0319 mRNA (PMID 30165855)
- [Estradiol co-treated with TGFB1 protein] results in increased expression of KIAA0408 mRNA (PMID 30165855)
- [Estradiol co-treated with TGFB1 protein] results in increased expression of KIAA1549L mRNA (PMID 30165855)
- [Estradiol co-treated with TGFB1 protein] results in increased expression of KIAA1755 mRNA (PMID 30165855)
- [Estradiol co-treated with TGFB1 protein] results in increased expression of KIF12 mRNA (PMID 30165855)
- [Estradiol co-treated with Norethindrone Acetate] results in increased expression of KIF1B mRNA (PMID 22217510)
- [Estradiol co-treated with TGFB1 protein] results in increased expression of KIF21B mRNA (PMID 30165855)
- [Estradiol co-treated with TGFB1 protein] results in increased expression of KIF3C mRNA (PMID 30165855)
- [Estradiol co-treated with TGFB1 protein] results in increased expression of KIF5C mRNA (PMID 30165855)
- [Estradiol co-treated with TGFB1 protein] results in decreased expression of KIF9 mRNA (PMID 30165855)
- [Estradiol co-treated with TGFB1 protein] results in increased expression of KIFC3 mRNA (PMID 30165855)
- [Parathion co-treated with Estradiol] results in increased expression of KIT protein (PMID 17622325)
- 3,3'-diindolylmethane inhibits the reaction [Estradiol results in decreased expression of KLF10 mRNA] (PMID 11179685)
- [Estradiol co-treated with TGFB1 protein] results in increased expression of KLF10 mRNA (PMID 30165855)
- Tetrachlorodibenzodioxin promotes the reaction [Estradiol results in decreased expression of KLF10 mRNA] (PMID 11179685)
- [Estradiol co-treated with TGFB1 protein] results in increased expression of KLF11 mRNA (PMID 30165855)
- [Estradiol co-treated with TGFB1 protein] results in decreased expression of KLF15 mRNA (PMID 30165855)
- [Estradiol co-treated with Tetrachlorodibenzodioxin] results in decreased expression of KLF4 mRNA (PMID 19619570)
- Progesterone promotes the reaction [Estradiol results in increased expression of KLF4 mRNA] (PMID 21795739)
- [Estradiol co-treated with TGFB1 protein] results in increased expression of KLF6 mRNA (PMID 30165855)
- [Estradiol co-treated with TGFB1 protein] results in increased expression of KLF7 mRNA (PMID 30165855)
- [Estradiol co-treated with TGFB1 protein] results in decreased expression of KLF9 mRNA (PMID 30165855)
- [Estradiol co-treated with TGFB1 protein] results in decreased expression of KLHDC7A mRNA (PMID 30165855)
- [Estradiol co-treated with TGFB1 protein] results in increased expression of KLHDC8A mRNA (PMID 30165855)
- [Estradiol co-treated with TGFB1 protein] results in decreased expression of KLHDC8B mRNA (PMID 30165855)
- [Estradiol co-treated with TGFB1 protein] results in decreased expression of KLHDC9 mRNA (PMID 30165855)
- [Estradiol co-treated with TGFB1 protein] results in decreased expression of KLHL13 mRNA (PMID 30165855)
- [Estradiol co-treated with Norethindrone Acetate] results in increased expression of KLHL2 mRNA (PMID 22217510)
- [Estradiol co-treated with Progesterone] results in decreased expression of KLHL23 mRNA (PMID 20660070)
- [Estradiol co-treated with Progesterone] results in decreased expression of KLHL24 mRNA (PMID 20660070)
- [Estradiol co-treated with Progesterone] results in increased expression of KLHL29 mRNA (PMID 20660070)
- [Estradiol co-treated with Progesterone] results in increased expression of KLHL31 mRNA (PMID 20660070)
- [Estradiol co-treated with TGFB1 protein] results in decreased expression of KLHL4 mRNA (PMID 30165855)
- [Estradiol co-treated with TGFB1 protein] results in decreased expression of KLK10 mRNA (PMID 30165855)
- [Estradiol co-treated with Tetrachlorodibenzodioxin] results in decreased expression of KLK11 mRNA (PMID 19619570)
- [Cyproterone Acetate co-treated with Estradiol] results in decreased expression of KLK2 protein (PMID 10687981)
- 2-(2-amino-3-methoxyphenyl)-4H-1-benzopyran-4-one inhibits the reaction [Estradiol results in increased expression of KLK3 mRNA] (PMID 17131305)
- bicalutamide inhibits the reaction [Estradiol results in increased expression of KLK3 mRNA] (PMID 17503469)
- bicalutamide inhibits the reaction [Estradiol results in increased expression of KLK3 protein] (PMID 17503469)
- [Cyproterone Acetate co-treated with Estradiol] results in decreased expression of KLK3 protein (PMID 10687981)
- Estradiol inhibits the reaction [Fulvestrant results in decreased expression of KLK3 mRNA] (PMID 31646340)
- Fulvestrant inhibits the reaction [Estradiol results in increased expression of KLK3 mRNA] (PMID 17131305, 17503469)
- Fulvestrant inhibits the reaction [Estradiol results in increased expression of KLK3 protein] (PMID 17503469)
- Resveratrol inhibits the reaction [Estradiol results in increased expression of KLK3 mRNA] (PMID 18586690)
- Resveratrol inhibits the reaction [Estradiol results in increased expression of KLK3 protein] (PMID 18586690)
- sirtinol inhibits the reaction [Estradiol results in increased expression of KLK3 mRNA] (PMID 22495798)
- [Estradiol co-treated with Tetrachlorodibenzodioxin] results in decreased expression of KLK6 mRNA (PMID 19619570)
- [Estradiol co-treated with TGFB1 protein] results in decreased expression of KLK7 mRNA (PMID 30165855)
- [Progesterone co-treated with Estradiol] results in decreased expression of KLRB1 mRNA (PMID 17404688)
- [Estradiol co-treated with TGFB1 protein] results in decreased expression of KLRC2 mRNA (PMID 30165855)
- [Estradiol co-treated with TGFB1 protein] results in decreased expression of KLRC3 mRNA (PMID 30165855)
- Estradiol promotes the reaction [NCOA2 protein binds to KLRC3 gene] (PMID 17395694)
- Estradiol promotes the reaction [NCOA3 protein binds to KLRC3 gene] (PMID 17395694)
- [Progesterone co-treated with Estradiol] results in decreased expression of KLRC3 mRNA (PMID 17404688)
- Raloxifene Hydrochloride inhibits the reaction [Estradiol results in increased expression of KLRC3 mRNA] (PMID 17395694)
- Tamoxifen inhibits the reaction [Estradiol results in increased expression of KLRC3 mRNA] (PMID 17395694)
- Fulvestrant inhibits the reaction [Estradiol results in decreased expression of KMT5A mRNA] (PMID 27114721)
- [Estradiol co-treated with TGFB1 protein] results in increased expression of KRABD3 mRNA (PMID 30165855)
- [Estradiol co-treated with TGFB1 protein] results in decreased expression of KREMEN2 mRNA (PMID 30165855)
- Fulvestrant inhibits the reaction [Estradiol results in decreased expression of KRT1 mRNA] (PMID 28701262)
- Fulvestrant inhibits the reaction [Estradiol results in decreased expression of KRT10 mRNA] (PMID 28701262)
- Estradiol inhibits the reaction [afimoxifene results in increased expression of KRT13 mRNA] (PMID 16849584)
- [Estradiol co-treated with TGFB1 protein] results in increased expression of KRT14 mRNA (PMID 30165855)
- [Estradiol co-treated with TGFB1 protein] results in decreased expression of KRT15 mRNA (PMID 30165855)
- [Estradiol co-treated with TGFB1 protein] results in increased expression of KRT16 mRNA (PMID 30165855)
- [Estradiol co-treated with Tetrachlorodibenzodioxin] results in decreased expression of KRT17 mRNA (PMID 19619570)
- 3,3'-diindolylmethane inhibits the reaction [Estradiol results in increased expression of KRT18 mRNA] (PMID 11179685)
- AG 1879 inhibits the reaction [Estradiol results in decreased expression of KRT18 protein] (PMID 35044086)
- Tetrachlorodibenzodioxin inhibits the reaction [Estradiol results in increased expression of KRT18 mRNA] (PMID 11179685)
- 3,3'-diindolylmethane inhibits the reaction [Estradiol results in increased expression of KRT19 mRNA] (PMID 11179685)
- [Estradiol co-treated with TGFB1 protein] results in decreased expression of KRT19 mRNA (PMID 30165855)
- NCOA2 mutant form inhibits the reaction [Estradiol results in increased expression of KRT19 mRNA] (PMID 20160136)
- Tetrachlorodibenzodioxin inhibits the reaction [Estradiol results in increased expression of KRT19 mRNA] (PMID 11179685)
- [Estradiol co-treated with Norethindrone Acetate] results in increased expression of KRT23 mRNA (PMID 22217510)
- [Estradiol co-treated with Progesterone] results in decreased expression of KRT23 mRNA (PMID 20660070)
- [Estradiol co-treated with Tetrachlorodibenzodioxin] results in decreased expression of KRT23 mRNA (PMID 19619570)
- [Estradiol co-treated with TGFB1 protein] results in decreased expression of KRT23 mRNA (PMID 30165855)
- [Progesterone co-treated with Estradiol] results in decreased expression of KRT23 mRNA (PMID 17404688)
- [Estradiol co-treated with TGFB1 protein] results in increased expression of KRT34 mRNA (PMID 30165855)
- [Estradiol co-treated with TGFB1 protein] results in decreased expression of KRT5 mRNA (PMID 30165855)
- [Estradiol co-treated with Progesterone] results in increased expression of KRT6A mRNA (PMID 20660070)
- [Estradiol co-treated with Tetrachlorodibenzodioxin] results in decreased expression of KRT6A mRNA (PMID 19619570)
- [Estradiol co-treated with TGFB1 protein] results in increased expression of KRT6A mRNA (PMID 30165855)
- [Progesterone co-treated with Estradiol] results in increased expression of KRT6A mRNA (PMID 17404688)
- [Estradiol co-treated with Tetrachlorodibenzodioxin] results in decreased expression of KRT6B mRNA (PMID 19619570)
- [Estradiol co-treated with TGFB1 protein] results in decreased expression of KRT6B mRNA (PMID 30165855)
- [Progesterone co-treated with Estradiol] results in increased expression of KRT6B mRNA (PMID 17404688)
- [Estradiol co-treated with TGFB1 protein] results in increased expression of KRT7 mRNA (PMID 30165855)
- Azacitidine inhibits the reaction [[Estradiol co-treated with Bucladesine co-treated with Medroxyprogesterone Acetate] results in decreased expression of KRT8 mRNA] (PMID 20823114)
- [Estradiol co-treated with Bucladesine co-treated with Medroxyprogesterone Acetate] results in decreased expression of KRT8 mRNA (PMID 20823114)
- [Estradiol co-treated with TGFB1 protein] results in decreased expression of KRT80 mRNA (PMID 30165855)
- [Estradiol co-treated with Tetrachlorodibenzodioxin] results in decreased expression of KRT81 mRNA (PMID 19619570)
- [Estradiol co-treated with Progesterone] results in decreased expression of KYNU mRNA (PMID 20660070)
- [Estradiol co-treated with TGFB1 protein] results in increased expression of L1CAM mRNA (PMID 30165855)
- [Estradiol co-treated with TGFB1 protein] results in increased expression of L1TD1 mRNA (PMID 30165855)
- [Estradiol co-treated with TGFB1 protein] results in increased expression of LAMA1 mRNA (PMID 30165855)
- [Estradiol co-treated with Tetrachlorodibenzodioxin] results in increased expression of LAMA3 mRNA (PMID 19619570)
- [Estradiol co-treated with TGFB1 protein] results in increased expression of LAMA3 mRNA (PMID 30165855)
- [Progesterone co-treated with Estradiol] results in decreased expression of LAMA3 mRNA (PMID 17404688)
- [Estradiol co-treated with Progesterone] results in decreased expression of LAMA4 mRNA (PMID 20660070)
- [Estradiol co-treated with TGFB1 protein] results in decreased expression of LAMA4 mRNA (PMID 30165855)
- [Estradiol co-treated with TGFB1 protein] results in increased expression of LAMB1 mRNA (PMID 30165855)
- [Estradiol co-treated with Bucladesine co-treated with Medroxyprogesterone Acetate] results in increased expression of LAMB2 mRNA (PMID 20823114)
- [Estradiol co-treated with Progesterone] results in decreased expression of LAMB3 mRNA (PMID 20660070)
- [Estradiol co-treated with TGFB1 protein] results in increased expression of LAMB3 mRNA (PMID 30165855)
- [Progesterone co-treated with Estradiol] results in increased expression of LAMB3 mRNA (PMID 20226447)
- [Progesterone co-treated with Estradiol] results in increased expression of LAMC1 mRNA (PMID 20226447)
- [Estradiol co-treated with Progesterone] results in decreased expression of LAMC2 mRNA (PMID 20660070)
- [Estradiol co-treated with Tetrachlorodibenzodioxin] results in decreased expression of LAMC2 mRNA (PMID 19619570)
- [Estradiol co-treated with TGFB1 protein] results in increased expression of LAMC2 mRNA (PMID 30165855)
- [Estradiol co-treated with Tetrachlorodibenzodioxin] results in decreased expression of LAMP3 mRNA (PMID 19619570)
- [Estradiol co-treated with TGFB1 protein] results in decreased expression of LAMP3 mRNA (PMID 30165855)
- Estradiol inhibits the reaction [[Decitabine co-treated with trichostatin A] results in increased expression of LAMP3 mRNA] (PMID 20678512)
- Estradiol inhibits the reaction [Decitabine results in increased expression of LAMP3 mRNA] (PMID 20678512)
- Estradiol inhibits the reaction [trichostatin A results in increased expression of LAMP3 mRNA] (PMID 20678512)
- [Estradiol co-treated with TGFB1 protein] results in increased expression of LAPTM5 mRNA (PMID 30165855)
- [Estradiol co-treated with TGFB1 protein] results in increased expression of LARGE1 mRNA (PMID 30165855)
- [Estradiol co-treated with Norethindrone Acetate] results in decreased expression of LBH mRNA (PMID 22217510)
- [Estradiol co-treated with TGFB1 protein] results in increased expression of LBH mRNA (PMID 30165855)
- [Estradiol co-treated with TGFB1 protein] results in increased expression of LCE3D mRNA (PMID 30165855)
- [Progesterone co-treated with Estradiol] results in decreased expression of LCK mRNA (PMID 17404688)
- [Estradiol co-treated with Medroxyprogesterone Acetate] results in decreased expression of LCN2 mRNA (PMID 15866426)
- [Estradiol co-treated with Tetrachlorodibenzodioxin] results in increased expression of LCN2 mRNA (PMID 19619570)
- [Estradiol co-treated with TGFB1 protein] results in decreased expression of LCN2 mRNA (PMID 30165855)
- [Estradiol co-treated with TGFB1 protein] results in increased expression of LCP1 mRNA (PMID 30165855)
- [Estradiol co-treated with Bucladesine co-treated with Medroxyprogesterone Acetate] results in increased expression of LDHA mRNA (PMID 20823114)
- [Estradiol co-treated with TGFB1 protein] results in decreased expression of LDLRAD3 mRNA (PMID 30165855)
- [Estradiol co-treated with Tetrachlorodibenzodioxin] results in increased expression of LDLRAD4 mRNA (PMID 19619570)
- [Estradiol co-treated with TGFB1 protein] results in increased expression of LDLRAD4 mRNA (PMID 30165855)
- [Estradiol co-treated with Tetrachlorodibenzodioxin] results in increased expression of LDOC1 mRNA (PMID 19619570)
- [Estradiol co-treated with TGFB1 protein] results in increased expression of LEF1 mRNA (PMID 30165855)
- [Estradiol co-treated with Progesterone] results in decreased expression of LEFTY2 mRNA (PMID 20660070)
- [Estradiol co-treated with Progesterone] results in decreased expression of LEMD1 mRNA (PMID 20660070)
- [Estradiol co-treated with Progesterone] results in decreased expression of LFNG mRNA (PMID 20660070)
- [Estradiol co-treated with TGFB1 protein] results in increased expression of LFNG mRNA (PMID 30165855)
- Estradiol inhibits the reaction [Fulvestrant results in increased expression of LGALS1 mRNA] (PMID 31646340)
- [Estradiol co-treated with Bucladesine co-treated with Medroxyprogesterone Acetate] results in decreased expression of LGALS3 mRNA (PMID 20823114)
